# MORF4L1
Organism: Homo sapiens
Identifier: Q9UBU8
Protein name: Mortality factor 4-like protein 1

Regulation collected from pathway and interaction resources:
Signalling regulators without a cited paper, each activates MORF4L1: CSK [Wang]
AR (Androgen receptor) regulates transcription of MORF4L1 [HTRIdb; PMID 20610535]
FOXP3 (Forkhead box protein P3) regulates transcription of MORF4L1 [HTRIdb; PMID 20554955]
Binding partners, no direction known: ACTL6A [InnateDB, SPIKE; PMID 14966270, 17145710]; DMAP1 [HINT, HuRI, InnateDB, IntAct; PMID 33961781, 14966270, 32296183]; HDAC2 [HINT, InnateDB; PMID 14966270, 37137925]; ING3 [HINT, InnateDB; PMID 14966270, 33961781]; MORF4L1 [DIP, HINT, Lit-BM-17; PMID 16407074, 17008723, 17135209, 30827841, 34946951, 36949045, 17573780]; MRFAP1 [HINT, HPRD, HuRI, IntAct, Lit-BM-17, SPIKE; PMID 11500496, 17008723, 17353931, 30217970, 33961781, 12397079, 25416956, 27107012, 32296183, 16407074, 17573780, 26186194, 17145710]; MRFAP1L1 [DIP, HINT, HPRD, HuRI, IntAct, SPIKE; PMID 16407074, 30217970, 33961781, 16189514, 21516116, 25416956, 27107012, 32296183]; MRGBP [DIP, HINT, HPRD, HuRI, IntAct, SPIKE; PMID 16407074, 25960410, 12963728, 15647280, 16230350, 33961781, 25416956, 32296183, 17145710]; PALB2 [DIP, HINT, IntAct; PMID 22244764, 25960410, 20332121, 21466675, 22193777, 33961781, 34591612, 34946951]; PHF12 [DIP, HINT, HPRD, IntAct; PMID 22244764, 21440557, 33961781, 37137925, 12391155]; ZBTB9 [HuRI, IntAct; PMID 25416956, 31515488]

Intercellular roles and location: intracellular